Reaction: 16-Hydroxypalmitate <=> 16-Oxopalmitate
KEGG reaction R09448

## Equation
16-Hydroxypalmitate <=> 16-Oxopalmitate

## Compounds
  16-Hydroxypalmitate (C18218, C16H32O3)
  16-Oxopalmitate (C19614, C16H30O3)

## Substrate-product pairs
  16-Hydroxypalmitate / 16-Oxopalmitate (RC00087)

## Pathways
  Cutin, suberine and wax biosynthesis (map00073)
  Metabolic pathways (map01100)

## Enzymes
  (EC 1.1.-.-)

## Orthologs
  fatty acid omega-hydroxy dehydrogenase (ACE, HTH, K15403): Arabidopsis HTH

## Comment
  omega-hydroxy fatty acid dehydrogenase
